Gene Expression Analysis Implicates a Death Receptor Pathway in Schizophrenia Pathology
Gene Expression Analysis Implicates a Death Receptor Pathway in Schizophrenia Pathology. Vibeke Sørensen Catts, et al. PLoS One. 2012;7(4):e35511. PMC3335850, F1

The membrane FAS-R (blue) forms a trimer upon ligand binding (TNFSF13, red). The adaptor molecule FADD (green) then binds to the death domain of FAS-R through its own death domain. The amino terminus of FADD facilitates binding to caspase-8 (maroon oval). Caspase-8 self-activates through proteolytic cleavage into active caspase subunits, which can cleave other effector caspases (3, 6, 9), eventually leading to DNA degradation, membrane blebbing, and other hallmarks of apoptosis. In most cell types (Type II), caspase-8 catalyzes the cleavage of the pro-apoptotic BH3-only protein BID (orange) into its truncated form, tBID. tBID engages anti-apoptotic members of the family (e.g. BCL-2), allowing pro-apoptotic members (e.g. BAX) to translocate to the outer mitochondrial membrane, thus permeabilizing the membrane and facilitating release of pro-apoptotic proteins such as cytochrome c (tan). Cytochrome c release reinforces the cellular apoptotic drive through the intrinsic apoptotic pathway. Death receptors 4/5 (TNFSF10) appear to have identical intracellular pathway signaling to FAS receptor .

Possible Homo sapiens genes, matched automatically to the figure's text: TNFSF13, CFLAR, BID, BAX, BCL2, FADD
